Compound: Diacylglyceryl-N-trimethyl-2-aminoethylphosphonate
KEGG compound C05676
Also called: Diacylglyceryl-2-trimethylaminoethylphosphonate; Diacylglycerophosphonocholine

Properties:
* Formula: C10H19NO7PR2

Reactions:
* CMP-N-trimethyl-2-aminoethylphosphonate + 1,2-Diacyl-sn-glycerol <=> CMP + Diacylglyceryl-N-trimethyl-2-aminoethylphosphonate (R04922, EC 2.7.8.2)
* Diacylglyceryl-2-aminoethylphosphonate <=> Diacylglyceryl-N-trimethyl-2-aminoethylphosphonate (R04923)

Pathways:
* Phosphonate and phosphinate metabolism (map00440)
* Metabolic pathways (map01100)

Classification:
* Lipids > GP  Glycerophospholipids > GP16 Glycerophosphonocholines > GP1601 Diacylglycerophosphonocholines

Comment:
* Generic compound in reaction hierarchy

Cross-references:
* PubChem: 7983
